Pathway figure: Transcriptional control of adipocyte formation
Paper: Transcriptional control of adipocyte formation. Stephen R. Farmer. Cell Metab. ;4(4):263-273. PMC1958996, F2
Candidate Homo sapiens genes, from OCR of the figure and alias matching: CDK4, E2F1, E2F4

Caption: An alternative pathway to that presented in exists whereby E2Fs and associated pocket proteins regulate expression of PPARγ1. Activation of PPARγ2 likely occurs through the induction of C/EBPα by PPARγ1, and C/EBPα then induces PPARγ2 expression. This model is consistent with a role for clonal expansion in promoting adipogenesis. G0, G1, and S correspond to phases of the cell cycle, while GD is a term used to define the growth-arrested state of terminally differentiated cells.
